MIBiG BGC0002907: aridacin A, aridacin B, aridacin C

Organism: Amycolatopsis arida CGMCC 4.5579 (NCBI taxon 587909)
Biosynthetic class: terpene, Diterpene (precursor GGPP; synthases SAMN05421810_102118, SAMN05421810_102114, SAMN05421810_102115, SAMN05421810_102116)
Locus: FOWW01000002.1, positions 110596-120594. Evidence linking the locus to the compound: Heterologous expression [doi:10.1002/anie.202312490]; Enzymatic assays [doi:10.1002/anie.202312490]
Annotation: completeness complete, quality high, entry retired (validation failed).

Compounds
aridacin A: C20H30O4, 334.2144 Da; class Diterpenoid; moieties glyceric acid moiety, isocatenulane skelton, cis-eunicellane derived diterpenoid; SMILES CC1=C(CCC2=C)[C@@]2([H])[C@]3([H])[C@@](CC1)([H])[C@@H](C)CC[C@@]3([H])[C@](O)(CO)C(O)=O; structure evidence: NMR [doi:10.1002/anie.202312490]; Chemical derivatisation [doi:10.1002/anie.202312490]; X-ray crystallography [doi:10.1002/anie.202312490]; Mass spectrometry [doi:10.1002/anie.202312490]
aridacin B: C20H30O5, 350.2093 Da; class Diterpenoid; moieties glyceric acid moiety, isocatenulane skelton, cis-eunicellane derived diterpenoid; SMILES C=C1CCC2=C(CO)CC[C@]3([H])[C@@H](C)CC[C@]([C@](O)(CO)C(O)=O)([H])[C@]3([H])[C@]21[H]; structure evidence: NMR [doi:10.1002/anie.202312490]; Mass spectrometry [doi:10.1002/anie.202312490]
aridacin C: C20H30O5, 350.2093 Da; class Diterpenoid; moieties glyceric acid moiety, isocatenulane skelton, cis-eunicellane derived diterpenoid; SMILES CC1=C(CCC2=C)[C@@]2([H])[C@]3([H])[C@@](CC1)([H])[C@@H](C)[C@H](O)C[C@@]3([H])[C@](O)(CO)C(O)=O; structure evidence: NMR [doi:10.1002/anie.202312490]; Mass spectrometry [doi:10.1002/anie.202312490]

Producer strain has formerly identified as Yuhushiella deserti CGMCC 4.5579

Annotated genes
ariA (WP_092528753): 4-hydroxy-3-methylbut-2-enyl diphosphate reductase
ariB (WP_092528755): polyprenyl synthetase
ariC (WP_092528757): 1-deoxy-D-xylulose-5-phosphate synthase
ariD (WP_166677548): cytochrome P450 monooxygenase
ariE (WP_092528762): type I terpene cyclase
ariF (WP_092528764): cytochrome P450 monooxygenase
ariG (WP_092528766): cytochrome P450 monooxygenase

Enzyme order: ariC/ariA/ariB/ariE => benditerpe-2,6,15-triene (C/C1=C\CC/C(C)=C/[C@]2([H])[C@@](CC1)([H])[C@@H](C)CC[C@@]2([H])C(C)=C), accumlated production was detected by knocking ariE out in the Streptomyces lividans TK64 heterologous host. The compound was isolated by the heterologous expression of ariE in the GGPS overexpression E. coli system. (makes a precursor) [doi:10.1002/anie.202312490]
Enzyme order: ariC/ariA/ariB/ariE/ariF => arida-3,6,15-triene (CC(CC[C@]1([H])[C@@H](C)CC[C@](C(C)=C)([H])[C@]1([H])[C@@]23[H])=C3CCC2=C), Cytochrome P450 monoocygenase, ariF, catalyze cyclization of benditerpe-2,6,15-triene to afford arida-3,6,15-triene. The cyclization reaction by ariF was verified by the in vitro enzymatic experiment in the presence of benditerpe-2,6,15-triene, NADPH, and redox partners (CamA/CamB or RhFRed). (makes a precursor) [doi:10.1002/anie.202312490]
Enzyme order: ariC/ariA/ariB/ariE/ariF/ariD => aridacin A (CC1=C(CCC2=C)[C@@]2([H])[C@]3([H])[C@@](CC1)([H])[C@@H](C)CC[C@@]3([H])[C@](O)(CO)C(O)=O), one of the final product for ari BGC. The pathway was verified by heterologous expression of the corresponding genes in Streptomyces lividans TK64.; aridacin B (C=C1CCC2=C(CO)CC[C@]3([H])[C@@H](C)CC[C@]([C@](O)(CO)C(O)=O)([H])[C@]3([H])[C@]21[H]), one of the final product for ari BGC. The pathway was verified by heterologous expression of the corresponding genes in Streptomyces lividans TK64. (makes a precursor) [doi:10.1002/anie.202312490]
Enzyme order: ariC/ariA/ariB/ariE/ariF/ariD/ariG => aridacin C (CC1=C(CCC2=C)[C@@]2([H])[C@]3([H])[C@@](CC1)([H])[C@@H](C)[C@H](O)C[C@@]3([H])[C@](O)(CO)C(O)=O), one of the final product for ari BGC. The pathway was verified by heterologous expression of the corresponding genes in Streptomyces lividans TK64. (makes a precursor) [doi:10.1002/anie.202312490]

References: doi:10.1002/anie.202312490